Reaction: 7-Hydroxy-2',4',5'-trimethoxyisoflavone <=> 9-Demethylmunduserone
KEGG reaction R07736

[Equation]
7-Hydroxy-2',4',5'-trimethoxyisoflavone <=> 9-Demethylmunduserone

[Compounds]
  7-Hydroxy-2',4',5'-trimethoxyisoflavone (C16188, C18H16O6)
  9-Demethylmunduserone (C16189, C18H16O6)

[Substrate-product pairs]
  7-Hydroxy-2',4',5'-trimethoxyisoflavone / 9-Demethylmunduserone (RC02090)

[Pathways]
  Isoflavonoid biosynthesis (map00943)
  Biosynthesis of secondary metabolites (map01110)

[Comment]
  unclear reaction
